ginsenoside Rd
Rattus norvegicus, Comparative Toxicogenomics Database, MeSH C049863

Ginsenoside Rd results in increased expression of protein:
- Cat (PMID 9933756)

Interactions in context:
- ginsenoside Rd inhibits the reaction [APP protein modified form results in decreased expression of BCL2 mRNA] (PMID 26111763)
- ginsenoside Rd inhibits the reaction [APP protein modified form results in increased expression of BAX mRNA] (PMID 26111763)
- ginsenoside Rd inhibits the reaction [APP protein modified form results in increased expression of CASP3 protein modified form] (PMID 26111763)
- ginsenoside Rd inhibits the reaction [APP protein modified form results in increased expression of CYCS mRNA] (PMID 26111763)

Effects on cell and tissue processes:
- ginsenoside Rd inhibits the reaction [APP protein modified form results in increased lipid oxidation], in Hippocampus, Neurons, Cells, Cultured (PMID 26111763)
- ginsenoside Rd inhibits the reaction [[APP protein modified form results in increased lipid oxidation] which results in increased abundance of Malondialdehyde], in Hippocampus, Neurons, Cells, Cultured (PMID 26111763)
- ginsenoside Rd inhibits the reaction [APP protein modified form results in increased positive regulation of apoptotic process], in Hippocampus, Neurons, Cells, Cultured (PMID 26111763)
- ginsenoside Rd inhibits the reaction [APP protein modified form results in decreased positive regulation of glutathione peroxidase activity], in Hippocampus, Neurons, Cells, Cultured (PMID 26111763)
- ginsenoside Rd inhibits the reaction [APP protein modified form results in increased positive regulation of reactive oxygen species biosynthetic process], in Hippocampus, Neurons, Cells, Cultured (PMID 26111763)
- ginsenoside Rd inhibits the reaction [APP protein modified form results in decreased positive regulation of superoxide dismutase activity], in Hippocampus, Neurons, Cells, Cultured (PMID 26111763)
